Complex: p47-Vcp complex
Species: Rattus norvegicus
Database: CORUM
Description: Ufd1/Npl4 and p47 compete for p97 binding and form alternative complexes in cytosol.
Synonyms: p47-p97 complex
Functions: intracellular protein transport; protein targeting; protein transport; vesicle fusion
Purification: coimmunoprecipitation
Reference: PMID 11740563

Subunits (2):
- Nsfl1c (NSFL1 cofactor): NSFL1 cofactor p47
- Vcp (valosin-containing protein): Transitional endoplasmic reticulum ATPase
